Reaction: H2O + Acceptor + N6-(delta2-Isopentenyl)-adenine <-> Adenine + Reduced acceptor + 3-Methylbut-2-enal (SABIO-RK)
Pathways: Zeatin biosynthesis
KEGG Reaction: R05708
MetaNetX Reaction: MNXR109774

Arabidopsis thaliana: cytokinin dehydrogenase (EC 1.5.99.12), CKX1 (O22213). Source: Cytokinin-deficient transgenic Arabidopsis plants show multiple developmental alterations indicating opposite functions of cytokinins in the regulation of shoot and root meristem activity (PMID 14555694).
  - H2O + N6-(delta2-Isopentenyl)-adenine + Acceptor => Adenine + Reduced acceptor + 3-Methylbut-2-enal; rate law Michaelis-Menten; recombinant; pH 8.5, 37 °C; concentration(N6-(delta2-Isopentenyl)-adenine) 3e-07 to 1e-05 M, Vmax 2.778e-11 mol s^-1 g^-1, Km(N6-(delta2-Isopentenyl)-adenine) 5e-07 M
Arabidopsis thaliana: cytokinin dehydrogenase (EC 1.5.99.12), CKX4 (Q9FUJ2). Source: Cytokinin-deficient transgenic Arabidopsis plants show multiple developmental alterations indicating opposite functions of cytokinins in the regulation of shoot and root meristem activity (PMID 14555694).
  - H2O + Acceptor + N6-(delta2-Isopentenyl)-adenine => Adenine + Reduced acceptor + 3-Methylbut-2-enal; rate law Michaelis-Menten; recombinant; pH 8.5, 37 °C; Vmax 1.694e-09 mol s^-1 g^-1, concentration(N6-(delta2-Isopentenyl)-adenine) 3e-07 to 1e-05 M, Km(N6-(delta2-Isopentenyl)-adenine) 1.3e-06 M
Arabidopsis thaliana: cytokinin dehydrogenase (EC 1.5.99.12), CKX2 (Q9FUJ3). Source: Cytokinin-deficient transgenic Arabidopsis plants show multiple developmental alterations indicating opposite functions of cytokinins in the regulation of shoot and root meristem activity (PMID 14555694).
  - N6-(delta2-Isopentenyl)-adenine + H2O + Acceptor => Reduced acceptor + Adenine + 3-Methylbut-2-enal; rate law Michaelis-Menten; recombinant; pH 8.5, 37 °C; concentration(N6-(delta2-Isopentenyl)-adenine) 3e-07 to 1e-05 M, Vmax 2.056e-09 mol s^-1 g^-1, Km(N6-(delta2-Isopentenyl)-adenine) 3e-07 M
Arabidopsis thaliana: cytokinin dehydrogenase (EC 1.5.99.12), CKX3 (Q9LTS3). Source: Cytokinin-deficient transgenic Arabidopsis plants show multiple developmental alterations indicating opposite functions of cytokinins in the regulation of shoot and root meristem activity (PMID 14555694).
  - N6-(delta2-Isopentenyl)-adenine + H2O + Acceptor => Adenine + Reduced acceptor + 3-Methylbut-2-enal; rate law Michaelis-Menten; recombinant; pH 8.5, 37 °C; Vmax 2.139e-09 mol s^-1 g^-1, Km(N6-(delta2-Isopentenyl)-adenine) 7.2e-06 M, concentration(N6-(delta2-Isopentenyl)-adenine) 3e-07 to 1e-05 M